Causal activity model. Organism: Mus musculus.

1. activity of Aire [PMID 20237294]
   is causally upstream of or within step 2 (response to peptide) [PMID 20237294]

2. response to peptide
   input: Obp1a [PMID 20237294]

3. activity of Aire [PMID 20237294]
   is causally upstream of or within immune response [PMID 20237294]

4. activity of Aire [PMID 20237294]
   is causally upstream of or within inflammatory response to antigenic stimulus [PMID 20237294]

5. activity of Aire [PMID 20237294]
   is causally upstream of or within camera-type eye development [PMID 20237294]
Other statements:
- Obp1a (occurs in thymus) [PMID 20237294]

Gene products: Aire, Obp1a

Model: Obp1a, Aire mouse PMID:20237294